Aminopyrimidine aminohydrolase (gene TENA, UniProt Q4L7X6, HMDBP12354); also called Thiaminase II

Organism: Staphylococcus haemolyticus JCSC1435
EC: 3.5.99.2
Specific function: Catalyzes an amino-pyrimidine hydrolysis reaction at the C5' of the pyrimidine moiety of thiamine compounds, a reaction that is part of a thiamine salvage pathway. Thus, catalyzes the conversion of 4-amino-5-aminomethyl-2-methylpyrimidine to 4-amino-5-hydroxymethyl-2-methylpyrimidine (HMP). Is also able to catalyze the hydrolytic cleavage of thiamine; however, this thiaminase activity may not be physiologically relevant. Therefore, is probably involved in the regeneration of the thiamine pyrimidine from thiamine degraded products present in the environment, rather than in thiamine degradation.
Domains: TENA_THI-4 (PF03070)

Associated metabolites
4-Amino-5-hydroxymethyl-2-methylpyrimidine

Pathways
Biosynthesis of cofactors (map01240); thiamine diphosphate biosynthesis; Thiamine metabolism (map00730)

Gene Ontology
Biological process: thiamine diphosphate biosynthetic process; thiamine biosynthetic process
Molecular function: thiaminase activity

References
PMID 16237012